MNXR144715: isopentadecanoyl-UDP-glucosyltransferase (monoglucosyl)

Reaction: UDP + Monoglucosyl-1,2 diisopentadecanoylglycerol = UDP-alpha-D-glucose + 1,2-Diisopentadecanoyl-sn-glycerol
Not balanced or not checked.
Compounds:
- UDP (MNXM1102128; chebi:58223), C9H11N2O12P2, charge -3, SMILES O=C1C=CN([C@@H]2O[C@H](COP(=O)([O-])OP(=O)([O-])[O-])[C@@H](O)[C@H]2O)C(=O)N1
- Monoglucosyl-1,2 diisopentadecanoylglycerol (MNXM7539; seedM:cpd15743)
- UDP-alpha-D-glucose (MNXM1364019; chebi:58885), C15H22N2O17P2, charge -2, SMILES O=C1C=CN([C@@H]2O[C@H](COP(=O)([O-])OP(=O)([O-])O[C@H]3O[C@H](CO)[C@@H](O)[C@H](O)[C@H]3O)[C@@H](O)[C@H]2O)C(=O)N1
- 1,2-Diisopentadecanoyl-sn-glycerol (MNXM7960; seedM:cpd15704)

The same reaction in each source database:
- ModelSEED rxn10286 (isopentadecanoyl-UDP-glucosyltransferase (monoglucosyl)): UDP-glucose + 1,2-Diisopentadecanoyl-sn-glycerol = UDP + Monoglucosyl-1,2 diisopentadecanoylglycerol
